MNXR136859: hydroxyacyl-coa dehydrogenase (c16:1(c7))

Reaction: cis-3-hydroxyhexadec-7-enoyl-coa (MNXM10988) + NAD(+) (MNXM8) = cis-3-oxohexadec-7-enoyl-coa (MNXM10994) + NADH (MNXM10)
Not balanced or not checked.

The same reaction in each source database:
- ModelSEED rxn12273 (hydroxyacyl-coa dehydrogenase (c16:1(c7)); C16:1(C7)-3HYDROXYCOA-DEHYDROGENASE-RXN): NAD + cis-3-hydroxyhexadec-7-enoyl-coa = NADH + cis-3-oxohexadec-7-enoyl-coa
